AGAP3 (ArfGAP with GTPase domain, ankyrin repeat and PH domain 3)
Signalling relations curated in SPIKE. Organism: Homo sapiens.

- Interacts with: PDLIM5 (IP) [PMID 16713569]